Terpenes
Rattus norvegicus, Comparative Toxicogenomics Database, MeSH D013729

Terpenes analog binds to protein:
- Esr1 (PMID 27420082)
